Organisms with evidence: not recorded in this copy
Source: MetaCyc
The source copy stores no step order; order and directions below are inferred from shared metabolites.

Reactions in order:
1. UDP-N-acetyl-α-D-glucosamine + NAD+ => UDP-2-deoxy-2-acetamido-3-dehydro-α-D-glucopyranose + NADH + H+ (EC 1.1.1.374)
   enzyme: UDP-N-acetylglucosamine 3-dehydrogenase, gene not recorded
2. UDP-2-deoxy-2-acetamido-3-dehydro-α-D-glucopyranose + L-glutamate <=> UDP-2-acetamido-3-amino-2,3-dideoxy-α-D-glucopyranose + 2-oxoglutarate + H+ (EC 2.6.1.122)
   enzyme: UDP-N-acetyl-3-dehydro-alpha-D-glucosamine 3-aminotranferase, gene not recorded

Pathway name: UDP-3-acetamido-2-amino-2,3-dideoxy-α-D-glucopyranose biosynthesis

Identifier: PWY-8273
Synonyms: UDP-3-acetamido-2-amino-2,3-dideoxy-α-D-glucopyranose biosynthesis
Pathway class: UDP-sugar Biosynthesis
Expected taxonomic range: Bacteria
